3-(4-(4-chlorophenyl-4-hydroxypiperidino)methyl)indole
Homo sapiens, Comparative Toxicogenomics Database, MeSH C104750

Interactions in context:
- 3-(4-(4-chlorophenyl-4-hydroxypiperidino)methyl)indole binds to and results in decreased activity of DRD2 protein (PMID 10728880)
- 3-(4-(4-chlorophenyl-4-hydroxypiperidino)methyl)indole binds to and results in decreased activity of DRD3 protein (PMID 10728880)
